Ortholog: BCL2-associated athanogene 5
KEGG ortholog K09559
Symbol: BAG5

Diseases
* Dilated cardiomyopathy (H00294)

Functional classification
* KEGG Orthology (KO) > Brite Hierarchies > Protein families: genetic information processing > Chaperones and folding catalysts
* Chaperones and folding catalysts > Other chaperones and cochaperones > BAG

Genes in model organisms
* Homo sapiens (human): BAG5
* Mus musculus (house mouse): Bag5
* Rattus norvegicus (rat): Bag5
* Danio rerio (zebrafish): bag5

References
* Arakawa A et al. The C-terminal BAG domain of BAG5 induces conformational changes of the Hsp70 nucleotide-binding domain for ADP-ATP exchange. Structure 18:309-19 (2010) doi:10.1016/j.str.2010.01.004
* Kalia SK et al. BAG5 inhibits parkin and enhances dopaminergic neuron degeneration. Neuron 44:931-45 (2004) doi:10.1016/j.neuron.2004.11.026
